Chlorpromazine H1-Antihistamine Immune Response Action Pathway (SMP0175151, PW176838)

Organism: Homo sapiens
Category: Metabolite Pathway / Drug Action

Description
Chlorpromazine is an H1-antihistamine. H1-antihistamines interfere with the agonist action of histamine at the H1 receptor and are administered to attenuate inflammatory process in order to treat conditions such as allergic rhinitis, allergic conjunctivitis, and urticaria. H1-antihistamines act on H1 receptors in T-cells to inhibit the immune response, in blood vessels to constrict dilated blood vessels, and in smooth muscles of lungs and intestines to relax those muscles. H1-antihistamines interfere with the agonist action of histamine at the H1 receptor and are administered to attenuate inflammatory process in order to treat conditions such as allergic rhinitis, allergic conjunctivitis, and urticaria. Reducing the activity of the NF-κB immune response transcription factor through the phospholipase C and the phosphatidylinositol (PIP2) signalling pathways also decreases antigen presentation and the expression of pro-inflammatory cytokines, cell adhesion molecules, and chemotactic factors. Furthermore, lowering calcium ion concentration leads to increased mast cell stability which reduces further histamine release. First-generation antihistamines readily cross the blood-brain barrier and cause sedation and other adverse central nervous system (CNS) effects (e.g. nervousness and insomnia). Second-generation antihistamines are more selective for H1-receptors of the peripheral nervous system (PNS) and do not cross the blood-brain barrier. Consequently, these newer drugs elicit fewer adverse drug reactions.

Proteins
Nuclear factor NF-kappa-B p105 subunit (NFKB1, P19838); Inositol 1,4,5-trisphosphate receptor type 1 (ITPR1, Q14643); Protein kinase C alpha type (PRKCA, P17252); Voltage-dependent P/Q-type calcium channel subunit alpha-1A (CACNA1A, O00555); Voltage-dependent L-type calcium channel subunit beta-1 (CACNB1, Q02641); Voltage-dependent calcium channel subunit alpha-2/delta-2 (CACNA2D2, Q9NY47); Histamine H1 receptor (HRH1, P35367); Phospholipase

Genes in the diagram
PRKCB, GNAQ, PLCB1

Compounds and other labels in the diagram
Antigen; Calcium; Chlorpromazine; diacylglycerol; Histamine; Inhibition; Inositol 1,4,5-trisphosphate; Phosphatidylinositol 4,5-bisphosphate; Protein

References
PMID 22035879, PMID 7913608, PMID 2174351, PMID 29126136, PMID 11118617, PMID 10760467, PMID 9628581, PMID 7945203, PMID 7852357, PMID 7500840, PMID 11176968, PMID 10049321, PMID 8898206, PMID 1385409, PMID 1309651, PMID 7916667, PMID 9880589, PMID 10766861